Caption: Ganglioside structure and biosynthetic pathway. Lactosyl-ceramide, formed by the addition of two carbohydrate moieties (glucose and galactose) to the terminal OH group of ceramide, is the precursor of gangliosides. GM1 has one terminal N-acetylneuraminic acid (sialic acid) group. GD1a, which has two terminal sialic acid groups, is converted into GM1 by neuraminidase.
Paper: Nuclear Sphingolipid Metabolism. Natasha C. Lucki, et al. Annu Rev Physiol. ;74:131-151. PMC3981831, Figure 4
Pathway figure: Ganglioside structure and biosynthetic pathway
